Estrogen-dependent nuclear events downstream of ESR-membrane signaling

Organism: Homo sapiens
Source: Reactome R-HSA-9634638

Although membrane-localized estrogen receptors stimulate rapid, transcription-independent responses such as calcium mobilization and alterations to the fibronectin matrix to affect cell migration, among others, the pathways activated by rapid signaling may also ultimately affect nuclear events. Activation of MAPK and PI3K/AKT pathways downstream of membrane-localized ESR1 contributes to estrogen-responsive changes in cellular proliferation and survival in part through changes in gene expression (reviewed in Levin et al, 2005; Lange et al, 2007; Le Romancer et al, 2011).
References, PMID: 17037979, 21680538, 15705661

Parent pathway: Extra-nuclear estrogen signaling

Steps, following the curated links (steps without a link are placed after those that make their inputs):

1. AKT phosphorylates CREB1
Inputs: ATP + CREB1
Outputs: ADP + p-S133-CREB1
Compartment: nucleoplasm
Enzyme or catalyst: Active AKT, protein serine/threonine kinase activity (EC 2.7.11.-)
AKT phosphorylates CREB (cAMP response element-binding protein) at serine 133 and activates gene expression via a CREB-dependent mechanism, thus promoting cell survival.
Where:
  p-S133-CREB1: with O-phospho-L-serine at 133
  Active AKT = any of p-T308,S473-AKT1, p-T309,S474-AKT2, p-T305,S472-AKT3
  p-T308,S473-AKT1: with O-phospho-L-threonine at 308, O-phospho-L-serine at 473
  p-T309,S474-AKT2: with O-phospho-L-threonine at 309, O-phospho-L-serine at 474
  p-T305,S472-AKT3: with O-phospho-L-threonine at 305, O-phospho-L-serine at 472
References, PMID: 9829964
Follows, from another pathway: AKT translocates to the nucleus (in PI3K/AKT Signaling)
Followed by: step 2

2. Dimerization of p-S133-CREB1
Inputs: 2 p-S133-CREB1
Outputs: phospho-CREB dimer
Compartment: nucleoplasm
Based on studies in rat cells, activation of CREB1 by phosphorylation at serine residue S133 induces formation of CREB1 homodimers which are able to bind DNA (Yamamoto et al. 1988). The DNA binding and dimerization domains reside in the C-terminal region of CREB1 (Yun et al. 1990).
Where:
  phospho-CREB dimer = complex of 2 p-S133-CREB1
References, PMID: 2900470, 2146495
Follows, from another pathway: CaMK4 phosphorylates CREB1 (in Transcriptional activation of mitochondrial biogenesis); Phosphorylation of CREB1 by ribosomal protein S6 kinases (RSKs) (in CREB1 phosphorylation through NMDA receptor-mediated activation of RAS signaling); PKA phosphorylates CREB1 (in CREB1 phosphorylation through the activation of Adenylate Cyclase); MSK1 activates CREB (in NCAM signaling for neurite out-growth); SGK phosphorylates CREB1 (in NGF-stimulated transcription)
Followed by: step 3
Leads on, in another pathway, to: p-S133-CREB1 binds MIR132 gene promoter (in Regulation of MECP2 expression and activity); Phospho-CREB1 binds the promoter of the CEBPB gene (in Transcriptional regulation of granulopoiesis)

3. p-S133 CREB1 dimer binds the CCND1 promoter
Inputs: CCND1 gene + phospho-CREB dimer
Outputs: CCND1 gene:p-S133 CREB1 dimer
Compartment: nucleoplasm
Estrogen stimulation promotes cell cycle progression in a number of cell lines by upregulating the expression of the G1 cyclin CCND1 (Cyclin D1) (Castoria et al,1999; Castoria et al, 2001; reviewed in Castoria et al, 2010). Estrogen-responsive CCND1 expression is promoted through both the canonical ESR1 receptor and through the alternate receptor GPER1 (Castoria et al, 2001; Castoria et al, 2012; Kanda and Watanabe, 2003; Kanda and Watanabe, 2004). By electrophoretic mobility shift assay, phosphorylated CREB1 binds to a CRE element in the CCND1 promoter, and expression of a CRE-driven CCND1 reporter gene increases upon stimulation of cells with E2 (Kanda and Watanbe, 2003; Kanda and Watanabe, 2004). Expression of CCND1 downstream of E2 and ESR1 or GPER1 stimulates cellular proliferation, consistent with studies in other cell lines (Vivacqua et al, 2006a; Vivacqua et al, 2006b; Albanito et al, 2007; Albanito et al, 2008; Lin et al, 2009; Ariazi et al, 2010; reviewed in Filardo, 2018).
Where:
  CCND1 gene:p-S133 CREB1 dimer = complex of CCND1 gene, phospho-CREB dimer
References, PMID: 11689445, 10228164, 15245432, 18467441, 17308128, 16835357, 22266855, 19549922, 15314172, 19879889, 16239258, 20086172, 28595943, 14675202
Followed by: step 4

4. ESR1-dependent CCND1 expression
Inputs: CCND1 gene [nucleoplasm]
Outputs: CCND1 [cytosol]
Positive regulators: CCND1 gene:p-S133 CREB1 dimer [nucleoplasm] (active unit: p-S133-CREB1)
Expression of CCND1, the gene encoding cyclin D1, is stimulated by treatment of cells with E2. Expression is dependent on ESR1-mediated signaling through the PKA and AKT pathways, and consistent with this, levels of phosphorylated CREB1 increase upon treatment with E2. The CCND1 promoter has a CRE element that is bound by phosphorylated CREB1 upon E2 treatment as assessed by electrophoretic mobility shift assay (Park et al, 2001; Felty et al, 2005).
References, PMID: 11243864, 15897899
Leads on, in another pathway, to: Formation of CDK4/6:CCND complexes (in Cyclin D associated events in G1)

5. BCL gene expression downstream of ESR1
Inputs: BCL2 gene [nucleoplasm]
Outputs: BCL2 [mitochondrial outer membrane]
Positive regulators: phospho-CREB dimer [nucleoplasm]
BCL2 mRNA and protein levels increase in response to E2 stimulation in a PKA-dependent manner (Grimaldi et al, 2002; Yune et al, 2008). Levels of phosphorylated CREB1 also increase with estrogen stimulation, however direct binding of phosphorylated CREB to the BCL2 promoter has not been demonstrated. Estrogen-dependent BCL2 expression is also dependent on Sp1 (Dong et al, 1999; Yune et al, 2008; reviewed in Ladikou and Kassi, 2017).
References, PMID: 27557932, 12070310, 18785877, 10542244

6. ERK1/2 activates ELK1
Inputs: 5 ATP + ELK1
Outputs: 5 ADP + p-4S,T336-ELK1
Compartment: nucleoplasm
Enzyme or catalyst: p-T,Y MAPK dimers, protein serine/threonine kinase activity (EC 2.7.11.-)
Following translocation to the nucleus, ERK1/2 directly phosphorylates key effectors, including the ubiquitous transcription factors ELK1 (Ets like protein 1). At least five residues in the C terminal domain of ELK1 are phosphorylated upon stimulation with growth factor stimulation. ELK1 can form a ternary complex with the serum response factor (SRF) and consensus sequences, such as serum response elements (SRE), on DNA, thus stimulating transcription of a set of immediate early genes like FOS (c-fos) (Marais et al, 1993; Gille et al, 1995; Duan et al, 1998; reviewed in Treisman, 1995).
Where:
  p-4S,T336-ELK1: with O-phospho-L-serine at 324, O-phospho-L-serine at 383, O-phospho-L-serine at 389, O-phospho-L-serine at 422, O-phospho-L-threonine at 336
  p-T,Y MAPK dimers = any of phospho-ERK-1 dimer, p-Y185,Y187 MAPK1 dimer
  phospho-ERK-1 dimer = complex of 2 p-T202,Y204-MAPK3
  p-T202,Y204-MAPK3: with O-phospho-L-threonine at 202, O4'-phospho-L-tyrosine at 204
  p-Y185,Y187 MAPK1 dimer = complex of 2 p-T185,Y187-MAPK1
  p-T185,Y187-MAPK1: with O-phospho-L-threonine at 185, O4'-phospho-L-tyrosine at 187
References, PMID: 11145955, 7588619, 8386592, 7889942
Follows, from another pathway: p-T,Y MAPK dimers translocate to nucleus (in Frs2-mediated activation); Phosphorylated MAPKs translocate into the nucleus (in RAF/MAP kinase cascade)
Followed by: step 7

7. SRF and ELK1 bind the FOS gene
Inputs: FOS gene + p-4S,T336-ELK1 + SRF
Outputs: FOS gene:SRF:p-4S,T336 ELK1
Compartment: nucleoplasm
SRF and phosphorylated ELK1 bind to sterol response elements (SRE) in the FOS promoter downstream of E2- and growth factor stimulation (Marais et al, 1993; Gille et al, 1995; Duan et al, 2001; reviewed in Treisman, 1995). FOS gene expression downstream of estrogen stimulation occurs in both an ER alpha (ESR1)- and GPER1-dependent fashion (Maggiolini et al, 2004; Vivacqua et al, 2006; Tsai et al, 2013).
Where:
  FOS gene:SRF:p-4S,T336 ELK1 = complex of FOS gene, p-4S,T336-ELK1, SRF
References, PMID: 11145955, 7588619, 24039841, 8386592, 7889942, 16835357, 15090535

8. E2-mediated FOS gene expression
Inputs: FOS gene
Outputs: FOS
Compartment: nucleoplasm
Positive regulators: FOS gene:SRF:p-4S,T336 ELK1 (active unit: p-4S, T336 ELK1:SRF) | EGF-like ligands:p-6Y EGFR dimer:p-Y397 PTK2 [plasma membrane] (active unit: EGF-like ligands:p-6Y EGFR dimer:p-Y397 PTK2)
The FOS gene encodes FOS, a leucine zipper protein that dimerizes with other FOS, JUN or ATF family members to form the ubiquitous transcription factor complex AP-1 (reviewed in Milde-Langosch, 2005; Hess et al, 2004). AP-1 transcription factors regulate gene expression in response to numerous upstream stimuli, including growth factors, hormones and cytokines and influence proliferation, differentiation and apoptosis, among other processes (reviewed in Shaulina et al, 2002; Thiel and Rossler, 2017).
Transcription of the FOS gene is regulated in part by binding of TCF (a complex of SRF and phosphorylated ELK1) to the serum response element (SRE) in the promoter (Marais et al, 1993; Gille et al, 1995; Duan et al, 2001; reviewed in Treisman, 1995)
Where:
  EGF-like ligands:p-6Y EGFR dimer:p-Y397 PTK2 = complex of p-Y397-PTK2, EGF-like ligands:p-6Y EGFR dimer
  p-Y397-PTK2: with O4'-phospho-L-tyrosine at 397
  EGF-like ligands:p-6Y EGFR dimer = complex of 2 EGF-like ligands, 2 p-6Y-EGFR
  EGF-like ligands = any of EGF, TGFA(40-89), AREG(101-187), EPGN(23-154), BTC(32-111), EREG(63-108), HBEGF(63-148)
  p-6Y-EGFR: with O4'-phospho-L-tyrosine at 1016, O4'-phospho-L-tyrosine at 1069, O4'-phospho-L-tyrosine at 1092, O4'-phospho-L-tyrosine at 1110, O4'-phospho-L-tyrosine at 1172, O4'-phospho-L-tyrosine at 1197
References, PMID: 28012964, 16199154, 11145955, 7588619, 8386592, 7889942, 11988758, 15564374

9. CDKN1B is phosphorylated in response to estrogen
Inputs: CDKN1B + ATP
Outputs: ADP + p-S10 CDKN1B
Compartment: nucleoplasm
Enzyme or catalyst: UHMK1, protein serine/threonine kinase activity (EC 2.7.11.-)
CDKN1B (also known as p27 KIP) is an inhibitor of G1 cyclin dependent kinase complexes. CDKN1B interacts with CCND1:CDK4/6 complexes to prevent progression into S phase (reviewed in Vermeulen et al, 2003; Hnit et al, 2015). Relief of CDKN1B-mediated inhibition in response to mitogenic signals is accomplished by multiple mechanisms including localization, transcriptional, translational and proteolytic regulation of CDKN1B.
CDKN1B is phosphorylated at serine 10 during G1 in response to serum and estrogen stimulation, resulting in its XPO1-dependent nuclear export (Ishida et al, 2000; Rodier et al, 2001; Ishida et al, 2003). RAS signaling and PRKCZ-dependent MAPK1 nuclear translocation is required for nuclear export of CDKN1B in response to estrogen stimulation in MCF cells (Aktas et al, 1997; Cheng et al, 1998; Foster et al, 2003; Castoria et al, 2004; Kawada et al, 1997; Migliaccio et al, 1996). Although MAP kinases have been shown to phosphorylate CDKN1B in vitro, it has not been demonstrated in vivo. In another study, UHMK1 was identified as the kinase responsible for S10 phosphorylation in response to serum stimulation (Boehm et al, 2001).
Where:
  p-S10 CDKN1B: with O-phospho-L-serine at 10
References, PMID: 9264403, 11726503, 11889117, 12093740, 8635462, 9448290, 12814430, 9199319, 12904306, 10831586, 15314172, 26279144
Followed by: step 10

10. p-S10 CDKN1B translocates to the cytosol
Inputs: p-S10 CDKN1B [nucleoplasm]
Outputs: p-S10 CDKN1B [cytosol]
Positive regulators: p-Y185,Y187 MAPK1 dimer [nucleoplasm] | XPO1 [nucleoplasm]
Estrogen stimulation causes a partial redistribution of CDKN1B into the cytosol in a manner that depends on Ras and PI3K signaling and the atypical PKC zeta (Rodier et al, 2002; Castoria et al, 2004). Nuclear localization of CDKN1B inhibits cell cycle progression (Reynisdottir et al, 1997).
References, PMID: 11726503, 9042862, 15314172

11. AKT phosphorylates FOXO3 downstream of ESR1 and EGFR
Inputs: FOXO3 + 3 ATP
Outputs: 3 ADP + p-T32,S253,S315-FOXO3
Compartment: nucleoplasm
Enzyme or catalyst: Active AKT, protein serine/threonine kinase activity (EC 2.7.11.-)
AKT phosphorylation of the pro-apoptotic Forkhead transcription factor FOXO3 and other Foxo family members occurs downstream of E2 stimulation (Richards et al, 2002; reviewed in Levin, 2005). AKT-mediated phosphorylation promotes nuclear export, resulting in a decrease in expression of apoptosis-promoting FOXO3-target genes (Brunet et al, 1999; reviewed in Burgering, 2008).
Where:
  p-T32,S253,S315-FOXO3: with O-phospho-L-serine at 253, O-phospho-L-serine at 315, O-phospho-L-threonine at 32
References, PMID: 11875118, 18391968, 15705661, 10102273
Followed by: step 12

12. AKT-phosphorylated FOXO3 translocates to cytosol
Inputs: p-T32,S253,S315-FOXO3 [nucleoplasm]
Outputs: p-T32,S253,S315-FOXO3 [cytosol]
AKT-mediated phosphorylation of FOXO3 downstream of estrogen stimulation promotes its inactivation and translocation to the cytosol, interfering with its pro-apoptotic transcription factor activity (Richards et al, 2002; Brunet et al, 1999; reviewed in Levin, 2005; Burgering, 2008).
References, PMID: 11875118, 18391968, 10102273, 15705661

Genes (24): AKT1, AKT2, AKT3, AREG, BCL2, BTC, CCND1, CDKN1B, CREB1, EGF, EGFR, ELK1, EPGN, EREG, FOS, FOXO3, HBEGF, MAPK1, MAPK3, PTK2, SRF, TGFA, UHMK1, XPO1